MNXR102094: O-antigen 5 polymerase with very long chain

Reaction: 99 undecaprenyl diphosphate + OA ST = 100 Undecaprenyl diphosphate galactose-rhamnose-mannose-abequose-acetyl
Not balanced or not checked.

The same reaction in each source database:
- BiGG OA5VL_ST (O-antigen 5 polymerase with very long chain): 99 H+ + 99 Undecaprenyl diphosphate + OA ST[p] = 100 Undecaprenyl diphosphate galactose-rhamnose-mannose-abequose-acetyl
